HIV Life Cycle

Organism: Homo sapiens
Source: Reactome R-HSA-162587; GO: viral process (GO:0016032)

The life cycle of HIV-1 is divided into early and late phases, shown schematically in the figure. In the early phase, an HIV-1 virion binds to receptors and co-receptors on the human host cell surface (a), viral and host cell membranes fuse and the viral particle is uncoated (b), the viral genome is reverse transcribed and the viral preintegration complex (PIC) forms (c), the PIC is transported through the nuclear pore into the nucleoplasm (d), and the viral reverse transcript is integrated into a host cell chromosome (e). In the late phase, viral RNAs are transcribed from the integrated viral genome and processed to generate viral mRNAs and full-length viral genomic RNAs (f), the viral RNAs are exported through the nuclear pore into the cytosol (g), viral mRNAs are translated and the resulting viral proteins are post-translationally processed (h), core particles containing viral genomic RNA and proteins assemble at the host cell membrane and immature viral particles are released by budding. The released particles mature to become infectious (j), completing the cycle (Frankel and Young 1998; Miller and Bushman 1997).
Most of the crucial concepts used to describe these processes were originally elucidated in studies of retroviruses associated with tumors in chickens, birds, and other animal model systems, and the rapid elucidation of the basic features of the HIV-1 life cycle was critically dependent on the intellectual framework provided by these earlier studies. This earlier work has been very well summarized (e.g., Weiss et al. 1984; Coffin et al. 1997); here for brevity and clarity we focus on experimental studies specific to the HIV-1 life cycle.
PMID: 9188609, 9759480

Part of: HIV Infection
Contains the pathways:
- Early Phase of HIV Life Cycle
- Late Phase of HIV Life Cycle

Participating genes (sub-pathways included) (151): 9502, AAAS, BANF1, CCNH, CCNK, CCNT1, CCNT2, CCR5, CD4, CDK7, CDK9, CHMP2A, CHMP2B, CHMP3, CHMP4A, CHMP4B, CHMP4C, CHMP5, CHMP6, CHMP7, CTDP1, CXCR4, ELL, ELOA, ELOA2, ELOB, ELOC, ERCC2, ERCC3, FEN1, FURIN, GTF2A1, GTF2A2, GTF2B, GTF2E1, GTF2E2, GTF2F1, GTF2F2, GTF2H1, GTF2H2, GTF2H3, GTF2H4, GTF2H5, HMGA1, KPNA1, LIG1, LIG4, MNAT1, MVB12A, MVB12B, NCBP1, NCBP2, NDC1, NEDD4L, NELFA, NELFB, NELFCD, NELFE, NMT1, NMT2, NUP107, NUP133, NUP153, NUP155, NUP160, NUP188, NUP205, NUP210, NUP214, NUP35, NUP37, NUP42, NUP43, NUP50, NUP54, NUP58, NUP62, NUP85, NUP88, NUP93, NUP98, PDCD6IP, POLR2A, POLR2B, POLR2C, POLR2D, POLR2E, POLR2F, POLR2G, POLR2H, POLR2I, POLR2J, POLR2K, POLR2L, POM121, POM121C, PPIA, PSIP1, RAE1, RAN, RANBP1, RANBP2, RANGAP1, RCC1, RNGTT, RNMT, RPS27A, SEC13, SEH1L, SSRP1, SUPT16H, SUPT4H1, SUPT5H, TAF1, TAF10, TAF11, TAF12, TAF13, TAF15, TAF1L, TAF2, TAF3, TAF4, TAF4B, TAF5, TAF6, TAF7, TAF7L, TAF8, TAF9, TAF9B, TBP, TCEA1, TPR, TSG101, UBA52, UBAP1, UBB, UBC, VPS28, VPS37A, VPS37B, VPS37C, VPS37D, VPS4A, VPS4B, VTA1, XPO1, XRCC4, XRCC5, XRCC6
Human immunodeficiency virus 1 genes: EMBL:AF033819
HIV-1 M:B_HXB2R genes: env, gag, gag-pol, nef, rev, tat, vif, vpr, vpu